agrin in postsynaptic differentiation
Signed pathway graph from BioCarta. Organism: Homo sapiens.

- GTP activates or gives rise to (+) GDP; RAC1
- agrin/Integrin-alpha/Integrin-beta/dystroglycan 1/SRC/FAK/Paxillin/PKL/PIX/PAKs/dystrophin/actin/laminin is a complex of Laminin, agrin/Integrin-alpha/Integrin-beta/dystroglycan 1/SRC/FAK/Paxillin/PKL/PIX/PAKs/dystrophin/actin
- agrin/Integrin-alpha/Integrin-beta/dystroglycan 1/SRC/FAK/Paxillin/PKL/PIX/PAKs/dystrophin/actin/laminin activates or gives rise to (+) RAC1; CTTN; CDC42
- neuregulin/ErbB1 is a complex of EGFR, neuregulin
- neuregulin/ErbB1 activates or gives rise to (+) MAPK3
- RAC1 activates or gives rise to (+) MAPK8; CTTN; MUSK/DVL/PAKs; GDP
- CDC42 activates or gives rise to (+) CTTN; MUSK/DVL/PAKs; MAPK8
- MAPK8 activates or gives rise to (+) JUN; MAPK8; SP1
- MUSK/DVL/PAKs activates or gives rise to (+) CDC42; RAC1
- agrin/Integrin-alpha/Integrin-beta/dystroglycan 1/SRC/FAK/Paxillin/PKL/PIX/PAKs/dystrophin/actin/laminin/cortactin is a complex of CTTN, agrin/Integrin-alpha/Integrin-beta/dystroglycan 1/SRC/FAK/Paxillin/PKL/PIX/PAKs/dystrophin/actin/laminin
- MAPK1 activates or gives rise to (+) MAPK1; MAPK3; JUN; SP1
- MAPK3 activates or gives rise to (+) MAPK1; MAPK3; SP1; JUN
- JUN activates transcription of (+) Ach R; UTRN
- SP1 activates transcription of (+) Ach R; UTRN
- Ach R activates or gives rise to (+) Ach R
- Ach R/RAPSYN is a complex of RAPSN, Ach R
- agrin/Integrin-alpha/Integrin-beta/dystroglycan 1/SRC/FAK/Paxillin/PKL/PIX/PAKs/dystrophin/actin/laminin/cortactin/Ach R/RAPSYN/utrophin is a complex of agrin/Integrin-alpha/Integrin-beta/dystroglycan 1/SRC/FAK/Paxillin/PKL/PIX/PAKs/dystrophin/actin/laminin/cortactin, UTRN, Ach R/RAPSYN

Genes (13): CDC42, CTTN, EGFR, JUN, MAPK1, MAPK3, MAPK8, MUSK, RAC1, RAPSN, SP1, SRC, UTRN